MNXR123931: protein-N(pi)-phosphohistidine--D-mannose phosphotransferase

Reaction: alpha-D-glucosamine 6-phosphate [side 1] + an [HPr]-L-histidine [side 1] = beta-D-glucosamine [side 2] + an [HPr protein]-Npi-phospho-L-histidine [side 1] + H(+) [side 1]
Mass and charge balanced. Transport between compartments.
Compounds:
- alpha-D-glucosamine 6-phosphate (MNXM1104065; chebi:75989), C6H13NO8P, charge -1, SMILES [NH3+][C@@H]1[C@@H](O)[C@H](O)[C@@H](COP(=O)([O-])[O-])O[C@@H]1O
- an [HPr]-L-histidine (MNXM162244; metacycM:Hpr-Histidine), C6H7N3O*2, charge 0, SMILES [*]N[C@@H](CC1=CNC=N1)C([*])=O
- beta-D-glucosamine (MNXM1105684; chebi:28393), C6H13NO5, charge 0, SMILES N[C@@H]1[C@@H](O)[C@H](O)[C@@H](CO)O[C@H]1O
- an [HPr protein]-Npi-phospho-L-histidine (MNXM162243; metacycM:Hpr-pi-phospho-L-histidines), C6H6N3O4P*2, charge -2, SMILES [*]N[C@@H](CC1=CN=CN1P(=O)([O-])[O-])C([*])=O
- H(+) (MNXM1; mnx:PROTON), H, charge 1, SMILES [H+]
EC numbers: 2.7.1.191 (protein-N(pi)-phosphohistidine--D-mannose phosphotransferase)

The same reaction in each source database:
- MetaCyc TRANS-RXN-167A: an [HPr protein]-Npi-phospho-L-histidine [inside] + D-glucosamine [outside] => D-glucosamine 6-phosphate [inside] + an [HPr]-L-histidine [inside]
